Oxoicosatetraenoates (cpd36146) in ModelSEED biochemistry

Synonyms: an oxo-ETE; an oxoeicosatetraenoate; an oxoicosatetraenoate; oxo-ETE anions; oxoeicosatetraenoate; oxoeicosatetraenoates; oxoicosatetraenoate

MetaCyc Oxoicosatetraenoates; ChEBI 131859

Formed in:
- Hydroperoxy-icosatetraenoates <=> H2O + Oxoicosatetraenoates (rxn45316)
- a hydroperoxyeicosatetraenoate <=> H2O + Oxoicosatetraenoates (rxn53920)